myelin regulatory factor
KEGG ortholog K24768
Symbol: MYRF
EC: 3.4.-.-

Diseases
* Nanophthalmos (H02172)
* Cardiac-urogenital syndrome (H02488)
* Mild encephalopathy with reversible myelin vacuolization (H02489)

Functional classification
* KEGG Orthology (KO) > Brite Hierarchies > Protein families: genetic information processing > Transcription factors
* Transcription factors > Eukaryotic type > beta-Scaffold factors with minor groove contacts > MYRF

Genes in model organisms
* Homo sapiens (human): MYRF
* Mus musculus (house mouse): Myrf
* Drosophila melanogaster (fruit fly): CG3328
* Caenorhabditis elegans (nematode): myrf-2, myrf-1
* Rattus norvegicus (rat): Myrf
* Danio rerio (zebrafish): myrf

References
* Cooper PR et al. Transcript mapping of the human chromosome 11q12-q13.1 gene-rich region identifies several newly described conserved genes. Genomics 49:419-29 (1998) PMID:9615227
